MNXR102911: Phospholipid: diacylglycerol acyltransferase (16:0)

Reaction: 1,3-dihexadecanoyl-2-(9Z-octadecenoyl)glycerol + 1-octadec-9-enoyl-sn-glycerol 3-phosphate = 1,2-Diacyl-sn-glycerol (1-hexadecanoyl,2-(9Z)-octadecenoyl, 16:0/18:1(9Z)) + 1-(9Z)-octadecenoyl,2-hexadecanoyl-sn-glycerol 3-phosphate
Not balanced or not checked.

The same reaction in each source database:
- BiGG PLDAGAT1601819Z1602 (Phospholipid: diacylglycerol acyltransferase (16:0)): 1-octadec-9-enoyl-sn-glycerol 3-phosphate + Triacylglycerol (16:0/18:1(9Z)/16:0) = 1,2-Diacyl-sn-glycerol (1-hexadecanoyl,2-(9Z)-octadecenoyl, 16:0/18:1(9Z)) + 1-(9Z)-octadecenoyl,2-hexadecanoyl-sn-glycerol 3-phosphate
- ModelSEED rxn35031 (phospholipid: diacylglycerol acyltransferase (16:0); R_PLDAGAT1601819Z1602): 1,2-Diacyl-sn-glycerol (1-hexadecanoyl,2-(9Z)-octadecenoyl, 16:0/18:1(9Z)) + 1-(9Z)-octadecenoyl,2-hexadecanoyl-sn-glycerol 3-phosphate = 1-octadec-9-enoyl-sn-glycerol 3-phosphate + Triacylglycerol (16:0/18:1(9Z)/16:0)
